Diethylstilbestrol
Salvelinus alpinus, Comparative Toxicogenomics Database, MeSH D004054

Diethylstilbestrol binds to protein:
- SHBG (PMID 15556074)

Interactions in context:
- Diethylstilbestrol inhibits the reaction [Estradiol binds to SHBG protein] (PMID 15556074)
